Reaction: 2-methoxy-5-methyl-6-all-trans-hexaprenyl-1,4-benzoquinone + ADP + O2 + NADPH = 3-demethylubiquinone-6 + NADP(+) + H2O
Not balanced or not checked.
Compounds:
- 2-methoxy-5-methyl-6-all-trans-hexaprenyl-1,4-benzoquinone (MNXM1370509; chebi:28711), C38H56O3, charge 0, SMILES COC1=CC(=O)C(C)=C(C/C=C(\C)CC/C=C(\C)CC/C=C(\C)CC/C=C(\C)CC/C=C(\C)CCC=C(C)C)C1=O
- ADP (MNXM40333; chebi:456216), C10H12N5O10P2, charge -3, SMILES NC1=NC=NC2=C1N=CN2[C@@H]1O[C@H](COP(=O)([O-])OP(=O)([O-])[O-])[C@@H](O)[C@H]1O
- O2 (MNXM735438; chebi:15379), O2, charge 0, SMILES O=O
- NADPH (MNXM738702; chebi:57783), C21H26N7O17P3, charge -4, SMILES NC(=O)C1=CN([C@@H]2O[C@H](COP(=O)([O-])OP(=O)([O-])OC[C@H]3O[C@@H](N4C=NC5=C4N=CN=C5N)[C@H](OP(=O)([O-])[O-])[C@@H]3O)[C@@H](O)[C@H]2O)C=CC1
- 3-demethylubiquinone-6 (MNXM1371923; chebi:231821), C38H55O4, charge -1, SMILES COC1=C([O-])C(=O)C(C)=C(C/C=C(\C)CC/C=C(\C)CC/C=C(\C)CC/C=C(\C)CC/C=C(\C)CCC=C(C)C)C1=O
- NADP(+) (MNXM5; chebi:58349), C21H25N7O17P3, charge -3, SMILES NC(=O)C1=CC=C[N+]([C@@H]2O[C@H](COP(=O)([O-])OP(=O)([O-])OC[C@H]3O[C@@H](N4C=NC5=C4N=CN=C5N)[C@H](OP(=O)([O-])[O-])[C@@H]3O)[C@@H](O)[C@H]2O)=C1
- H2O (WATER; mnx:WATER), H2O, charge 0, SMILES [H]O[H]

The same reaction in each source database:
- ModelSEED: NADPH + O2 + ADP + 2-Hexaprenyl-3-methyl-6-methoxy-1,4-benzoquinone = H2O + NADP + 2-Hexaprenyl-3-methyl-5-hydroxy-6-methoxy-1,4-benzoquinone

Names: R04984_c
EC numbers: 1.14.13.-
Source identifiers: ModelSEED rxn31690
MetaNetX MNXR180000
